ic_1306: Reactions with no subsystem
Organism: Escherichia coli CFT073
18 reactions and 27 genes.

1. S-adenosylmethione:2-demethylmenaquinone methyltransferase (AMMQT8_2)
   2-Demethylmenaquinone 8 + S-Adenosyl-L-methionine → S-Adenosyl-L-homocysteine + H+ + Menaquinone 8  (cytosol)
   Genes: C_RS22585
   MetaNetX MNXR95823

2. (S)-Malate:(acceptor) oxidoreductase (DMALRED), EC 1.1.5.4
   FAD + L-Malate → FADH2 + Oxaloacetate  (cytosol)
   Genes: C_RS13050
   Rhea 31291, 31292; KEGG R01257; MetaNetX MNXR97508

3. UDP-N-acetylglucosamine 4-epimerase (UAG4Ei_copy2), EC 5.1.3.7, 5.1.3.2
   UDP-N-acetyl-D-glucosamine → UDP-N-acetyl-D-galactosamine  (cytosol)
   Genes: C_RS12150
   KEGG R00418; MetaNetX MNXR105027

4. Cellobiose transport via PEP:Pyr PTS (CELLBpts)
   Cellobiose [extracellular space] + Phosphoenolpyruvate [periplasm] → 6-Phospho-beta-D-glucosyl-(1,4)-D-glucose [cytosol] + Pyruvate [periplasm]
   Genes: C_RS09215
   MetaNetX MNXR96588

5. Nicotinamide ribonucleotide phosphohydrolase (NMNHYD), EC 3.1.3.5, 3.1.3.-
   H2O + NMN → Phosphate + N Ribosylnicotinamide  (cytosol)
   Genes: C_RS23150 or C_RS23140 or C_RS23135
   Rhea 30816, 30818; KEGG R02323; MetaNetX MNXR101970

6. Arabino-3-hexulose-6-P Isomerase (AH6PI)
   Arabino-3-hexulose-6-P → D-Fructose 6-phosphate  (cytosol)
   Genes: C_RS22475
   MetaNetX MNXR95621

7. 3-hydroxyisobutyryl-CoA hydrolase (3HBCOAHL), EC 3.1.2.4
   (S)-3-Hydroxyisobutyryl-CoA + H2O → 3-Hydroxy-2-methylpropanoate + CoA + H+  (cytosol)
   Genes: C_RS23790 or C_RS25030
   MetaNetX MNXR137943

8. Pyruvate dehydrogenase (dihydrolipoamide dehydrogenase) reversible (PDHcr), EC 1.8.1.4
   Dihydrolipoamide C8H17NOS2 + NAD+ → H+ + Lipoamide C8H15NOS2 + NADH  (cytosol)
   Genes: C_RS23845
   Rhea 33059, 33060; KEGG R01698; MetaNetX MNXR100066

9. URFGTT, EC 2.1.1.163, 2.1.1.201
   2-Octaprenyl-6-methoxy-1,4-benzoquinone + S-Adenosyl-L-methionine → 2-Octaprenyl-3-methyl-6-methoxy-1,4-benzoquinone + S-Adenosyl-L-homocysteine + H+  (cytosol)
   Genes: C_RS22585
   Rhea 26464, 26463; KEGG R04990; MetaNetX MNXR105158

10. 2,3-dehydroadipyl-CoA hydratase (DHACOAH), EC 4.2.1.17
   2,3-dehydroadipyl-CoA + H2O → (3S)-3-Hydroxyadipyl-CoA  (cytosol)
   Genes: C_RS22640 or C_RS13690
   Rhea 34864, 34866; MetaNetX MNXR97357

11. Diguanylate cyclase (DGUNC)
   2 GTP → Cyclic diguanosine monophosphate + 2 Diphosphate  (cytosol)
   Genes: C_RS13905 or adrA [C_RS02275] or C_RS09145 or C_RS10365 or C_RS11240 or C_RS09000 or C_RS10360 or C_RS04345
   MetaNetX MNXR97353

12. LPS heptose kinase II (LPS core synthesis) (HEPK2)
   ATP + Heptosyl-phospho-heptosyl-heptosyl-kdo2-lipidA → ADP + H+ + Phospho-heptosyl-phospho-heptosyl-heptosyl-kdo2-lipidA  (cytosol)
   Genes: C_RS21005
   MetaNetX MNXR138512

13. 6 deoxy 5 ketofructose 1 phosphate synthase 2 (from fdp) (DKFPS2), EC 2.2.1.11
   D-Fructose 1,6-bisphosphate + Methylglyoxal → 6-deoxy-5-ketofructose 1-phosphate + Glyceraldehyde 3-phosphate  (cytosol)
   Genes: C_RS20260
   Rhea 31912, 31914; KEGG R10049; MetaNetX MNXR97488

14. Methylmalonate-semialdehyde dehydrogenase (propanol) (MMSAD2), EC 1.2.1.87
   CoA + NAD+ + Propanal → H+ + NADH + Propanoyl-CoA  (cytosol)
   Genes: C_RS21405
   Rhea 36028, 36027; KEGG R09097; MetaNetX MNXR101664

15. Glucosyltransferase II (LPS core synthesis) (GLCTR2)
   Galactosyl-glucosyl-inner core oligosaccharide lipid A + UDPglucose → Glucosyl-galactosyl-glucosyl-inner core oligosaccharide lipid A + H+ + UDP  (cytosol)
   Genes: C_RS21015
   MetaNetX MNXR143138

16. Glucosyltransferase III (LPS core synthesis) (GLCTR3)
   Glucosyl-galactosyl-glucosyl-inner core oligosaccharide lipid A + UDPglucose → Glucosyl-glucosyl-galactosyl-glucosyl-inner core oligosaccharide lipid A + H+ + UDP  (cytosol)
   Genes: C_RS21000
   MetaNetX MNXR143139

17. L-sorbosone dehydrogenase (SBDH)
   NADP+ + D-Sorbitol 6-phosphate → H+ + NADPH + Sorbose 1-phosphate  (cytosol)
   Genes: C_RS23600
   MetaNetX MNXR104278

18. Nicotinate D-ribonucleotide synthase (ATP) (NICRNS), EC 2.7.1.173
   ATP + Nicotinate D-ribonucleoside → ADP + H+ + Nicotinate D-ribonucleotide  (cytosol)
   Genes: C_RS23150 or C_RS23140 or C_RS23135
   Rhea 25571, 25570; KEGG R03347; MetaNetX MNXR101960

Genes: C_RS22585, C_RS13050, C_RS12150, C_RS09215, C_RS23150, C_RS23140, C_RS23135, C_RS22475, C_RS23790, C_RS25030, C_RS23845, C_RS22640, C_RS13690, C_RS13905, adrA, C_RS09145, C_RS10365, C_RS11240, C_RS09000, C_RS10360, C_RS04345, C_RS21000, C_RS21005, C_RS20260, C_RS21405, C_RS21015, C_RS23600